EC 1.13.11.27: 4-hydroxyphenylpyruvate dioxygenase (BRENDA) (part 4 of 9)
Reaction: 4-hydroxyphenylpyruvate + O2 = homogentisate + CO2

Inhibitors (-) (continued):
- 3-hydroxy-2-[[4-(trifluoromethyl)phenoxy]acetyl]cyclohex-2-en-1-one; Arabidopsis thaliana [Wang 2016]
- 3-hydroxy-4,4-dimethyl-2-[[(naphthalen-1-yl)oxy]acetyl]cyclohex-2-en-1-one; Arabidopsis thaliana [Wang 2016]
- 3-hydroxy-4,4-dimethyl-2-[[(naphthalen-2-yl)oxy]acetyl]cyclohex-2-en-1-one; Arabidopsis thaliana [Wang 2016]
- 3-hydroxy-4-phenyl-2-furanone (0.0005 mM, 50% inhibition, may serve as a lead compound for further design of more potent inhibitors); Sus scrofa [Lin 2002]
- 3-hydroxy-5,5-dimethyl-2-(phenoxyacetyl)cyclohex-2-en-1-one; Arabidopsis thaliana [Wang 2016]
- 3-hydroxy-5,5-dimethyl-2-[(2-methylphenoxy)acetyl]cyclohex-2-en-1-one; Arabidopsis thaliana [Wang 2016]
- 3-hydroxy-5,5-dimethyl-2-[[(naphthalen-1-yl)oxy]acetyl]cyclohex-2-en-1-one; Arabidopsis thaliana [Wang 2016]
- 3-hydroxy-5,5-dimethyl-2-[[(naphthalen-2-yl)oxy]acetyl]cyclohex-2-en-1-one; Arabidopsis thaliana [Wang 2016]
- 3-hydroxy-5-methyl-2-[[(naphthalen-1-yl)oxy]acetyl]cyclohex-2-en-1-one; Arabidopsis thaliana [Wang 2016]
- 3-hydroxy-5-methyl-2-[[(naphthalen-2-yl)oxy]acetyl]cyclohex-2-en-1-one; Arabidopsis thaliana [Wang 2016]
- 3-hydroxy-6-methyl-2-(2,5,8-trimethylquinoline-3-carbonyl)cyclohex-2-en-1-one; Arabidopsis thaliana [Wang 2015a]
- 3-hydroxyphenylpyruvate (competitive); Gallus gallus [Fellmann 1987]
- 3-methoxy-4-hydroxyphenylacetate (0.25 mM, 50% inhibition, competitive); Pseudomonas sp. [Lindstedt 1982a]
- 3-methoxy-4-hydroxyphenylpyruvate (competitive); Gallus gallus [Fellmann 1987]
- 3-thienylpyruvate (mechanism-based inhibitor); Sus scrofa [Forbes 1994]
- 4-(2,4-dichlorobenzyl)-1,3-dimethyl-5-hydroxypyrazole; Coptis japonica var. dissecta [Liang 2008]
- 4-(3-cyclohexylpropanoyl)-5-hydroxy-2,2,6,6-tetramethylcyclohex-4-ene-1,3-dione; Arabidopsis thaliana [Dayan 2009]
- 4-(3-cyclohexylpropanoyl)-5-hydroxy-2,2,6-trimethyl-6-(3-methylbut-2-enyl)cyclohex-4-ene-1,3-dione; Arabidopsis thaliana [Dayan 2009]
- 4-(3-cyclohexylpropanoyl)-5-methoxy-2,2,6,6-tetramethylcyclohex-4-ene-1,3-dione; Arabidopsis thaliana [Dayan 2009]
- 4-(cyclohexanecarbonyl)-5-hydroxy-2,2,6,6-tetramethylcyclohex-4-ene-1,3-dione; Arabidopsis thaliana [Dayan 2009]
- 4-acetyl-5-hydroxy-2,2,6,6-tetramethylcyclohex-4-ene-1,3-dione; Arabidopsis thaliana [Dayan 2009]
- 4-aminophenylpyruvate (competitive); Homo sapiens [Lindblad 1977]
- 4-decanoyl-5-hydroxy-2,2,6,6-tetramethylcyclohex-4-ene-1,3-dione; Arabidopsis thaliana [Dayan 2009]
- 4-dodecanoyl-5-hydroxy-2,2,6,6-tetrakis(3-methylbut-2-enyl)cyclohex-4-ene-1,3-dione; Arabidopsis thaliana [Dayan 2009]
- 4-dodecanoyl-5-hydroxy-2,2,6,6-tetramethylcyclohex-4-ene-1,3-dione; Arabidopsis thaliana [Dayan 2009]
- 4-hexanoyl-5-hydroxy-2,2,6,6-tetramethylcyclohex-4-ene-1,3-dione; Arabidopsis thaliana [Dayan 2009]
- 4-hydroxybenzaldehyde (50% inhibition above 10 mM, noncompetitive); Pseudomonas sp. [Lindstedt 1982a]
- 4-hydroxyphenylpyruvate; Homo sapiens, Rattus norvegicus [Rundgren 1977b, Fellman 1972]
- 4-hydroxyphenylpyruvate (above 0.2 mM); Pseudomonas sp. [Lindstedt 1977]
- 4-hydroxyphenylpyruvate (above 0.2 mM; substrate inhibition); Pseudomonas sp. [Lindstedt 1987b]
- 4-hydroxyphenylpyruvate (enzyme form 2 and 3, no substrate inhibition is observed for enzyme form 1); Homo sapiens [Rundgren 1977a]
- 4-hydroxyphenylpyruvate (interaction of enol-4-hydroxyphenylpyruvate with enzyme-bound Fe3+, formed by autooxidation, causes the substrate inhibition); Pseudomonas sp. [Lindstedt 1982b]
- 4-hydroxyphenylpyruvate (substrate inhibition); Pseudomonas sp., Picrophilus torridus [Lindstedt 1982a, Frick 2014]
- 4-hydroxytetrafluorophenylpyruvate (mechanism-based inhibitor); Sus scrofa [Forbes 1994]
- 5-(5-hydroxy-1,3-dimethyl-1H-pyrazole-4-carbonyl)-1,3-dipropyl-1H-benzo[d] imidazol-2(3H)-one; Homo sapiens [Xu 2015]
- 5-(5-hydroxy-1,3-dimethyl-1H-pyrazole-4-carbonyl)-1-isobutyl-3-methyl-1H-benzo[d] imidazol-2(3H)-one; Homo sapiens [Xu 2015]
- 5-(5-hydroxy-1,3-dimethyl-1H-pyrazole-4-carbonyl)-1-isopropyl-3-methyl-1H-benzo[d] imidazol-2(3H)-one; Homo sapiens [Xu 2015]
- 5-(5-hydroxy-1,3-dimethyl-1H-pyrazole-4-carbonyl)-1-isopropyl-3-propyl-1H-benzo[d] imidazol-2(3H)-one; Homo sapiens [Xu 2015]
- 5-(5-hydroxy-1,3-dimethyl-1H-pyrazole-4-carbonyl)-3-methyl-1-p-tolyl-1H-benzo[d] imidazol-2(3H)-one; Homo sapiens [Xu 2015]
- 5-(5-hydroxy-1,3-dimethyl-1H-pyrazole-4-carbonyl)-3-methyl-1-propyl-1H-benzo[d] imidazol-2(3H)-one; Homo sapiens [Xu 2015]
- 5-(5-hydroxy-1-methyl-1H-pyrazole-4-carbonyl)-1,3-dipropyl-1H-benzo[d]imidazol-2(3H)-one; Homo sapiens [Xu 2015]
- 5-(5-hydroxy-1-methyl-1H-pyrazole-4-carbonyl)-1-isobutyl-3-methyl-1H-benzo[d] imidazol-2(3H)-one; Homo sapiens [Xu 2015]
- 5-(5-hydroxy-1-methyl-1H-pyrazole-4-carbonyl)-1-isopropyl-3-methyl-1H-benzo[d] imidazol-2(3H)-one; Homo sapiens [Xu 2015]
- 5-(5-hydroxy-1-methyl-1H-pyrazole-4-carbonyl)-1-isopropyl-3-propyl-1H-benzo[d] imidazol-2(3H)-one; Homo sapiens [Xu 2015]
- 5-(5-hydroxy-1-methyl-1H-pyrazole-4-carbonyl)-2-[(3-methoxyphenyl)methyl]-1H-isoindole-1,3(2H)-dione; Arabidopsis thaliana [BRENDA reference 764949]
- 5-(5-hydroxy-1-methyl-1H-pyrazole-4-carbonyl)-3-methyl-1-p-tolyl-1H-benzo[d] imidazol-2(3H)-one; Homo sapiens [Xu 2015]
- 5-(5-hydroxy-1-methyl-1H-pyrazole-4-carbonyl)-3-methyl-1-propyl-1H-benzo[d] imidazol-2(3H)-one; Homo sapiens [Xu 2015]
- 5-hydroxy-2,2,6,6-tetramethyl-4-(2-methylbutanoyl)cyclohex-4-ene-1,3-dione; Arabidopsis thaliana [Dayan 2009]
- 5-hydroxy-2,2,6,6-tetramethyl-4-(2-phenylacetyl)cyclohex-4-ene-1,3-dione; Arabidopsis thaliana [Dayan 2009]
- 5-hydroxy-2,2,6,6-tetramethyl-4-(3-methylbutanoyl)cyclohex-4-ene-1,3-dione; Arabidopsis thaliana [Dayan 2009]
- 5-hydroxy-2,2,6,6-tetramethyl-4-(3-phenylpropanoyl)cyclohex-4-ene-1,3-dione; Arabidopsis thaliana [Dayan 2009]
- 5-hydroxy-2,2,6,6-tetramethyl-4-palmitoylcyclohex-4-ene-1,3-dione; Arabidopsis thaliana [Dayan 2009]
- 5-hydroxy-4-isobutyryl-2,2,6,6-tetrakis(3-methylbut-2-enyl)cyclohex-4-ene-1,3-dione; Arabidopsis thaliana [Dayan 2009]
- 5-hydroxy-4-isobutyryl-2,2,6,6-tetramethylcyclohex-4-ene-1,3-dione; Arabidopsis thaliana [Dayan 2009]
- 6-(2-hydroxy-4,4-dimethyl-6-oxocyclohex-1-ene-1-carbonyl)-1-methyl-3-(2-methylphenyl)quinazoline-2,4(1H,3H)-dione; Arabidopsis thaliana [Wang 2015b]
- 6-(2-hydroxy-4,4-dimethyl-6-oxocyclohex-1-ene-1-carbonyl)-1-methyl-3-(3-methylphenyl)quinazoline-2,4(1H,3H)-dione; Arabidopsis thaliana [Wang 2015b]
- 6-(2-hydroxy-4,4-dimethyl-6-oxocyclohex-1-ene-1-carbonyl)-1-methyl-3-(4-methylphenyl)quinazoline-2,4(1H,3H)-dione; Arabidopsis thaliana [Wang 2015b]
- 6-(2-hydroxy-4,4-dimethyl-6-oxocyclohex-1-ene-1-carbonyl)-3-(4-methylphenyl)-1-(2-methylpropyl)quinazoline-2,4(1H,3H)-dione; Arabidopsis thaliana [Wang 2015b]
- 6-(2-hydroxy-4,4-dimethyl-6-oxocyclohex-1-ene-1-carbonyl)-3-(4-methylphenyl)-1-(prop-2-yn-1-yl)quinazoline-2,4(1H,3H)-dione; Arabidopsis thaliana [Wang 2015b]
- 6-(2-hydroxy-4,4-dimethyl-6-oxocyclohex-1-ene-1-carbonyl)-3-(4-methylphenyl)-1-propylquinazoline-2,4(1H,3H)-dione; Arabidopsis thaliana [Wang 2015b]
- 6-(2-hydroxy-4,4-dimethyl-6-oxocyclohex-1-ene-1-carbonyl)-3-(4-methylphenyl)quinazoline-2,4(1H,3H)-dione; Arabidopsis thaliana [Wang 2015b]
- 6-(2-hydroxy-4-methyl-6-oxocyclohex-1-ene-1-carbonyl)-1-methyl-3-(2-methylphenyl)quinazoline-2,4(1H,3H)-dione; Arabidopsis thaliana [Wang 2015b]
- 6-(2-hydroxy-4-methyl-6-oxocyclohex-1-ene-1-carbonyl)-1-methyl-3-(3-methylphenyl)quinazoline-2,4(1H,3H)-dione; Arabidopsis thaliana [Wang 2015b]
- 6-(2-hydroxy-6-oxocyclohex-1-ene-1-carbonyl)-1-[(3-methoxyphenyl)methyl]-3-(4-methylphenyl)quinazoline-2,4(1H,3H)-dione; Arabidopsis thaliana [Wang 2015b]
- 6-(2-hydroxy-6-oxocyclohex-1-ene-1-carbonyl)-1-methyl-3-(2-methylphenyl)quinazoline-2,4(1H,3H)-dione; Arabidopsis thaliana [Wang 2015b]
- 6-(2-hydroxy-6-oxocyclohex-1-ene-1-carbonyl)-1-methyl-3-(3-methylphenyl)quinazoline-2,4(1H,3H)-dione; Arabidopsis thaliana [Wang 2015b]
- 6-(2-hydroxy-6-oxocyclohex-1-ene-1-carbonyl)-1-methyl-3-(4-methylphenyl)quinazoline-2,4(1H,3H)-dione (binding mode); Arabidopsis thaliana [Wang 2015b]
- 6-(2-hydroxy-6-oxocyclohex-1-ene-1-carbonyl)-3-(4-methylphenyl)-1-(2-methylpropyl)quinazoline-2,4(1H,3H)-dione; Arabidopsis thaliana [Wang 2015b]
- 6-(2-hydroxy-6-oxocyclohex-1-ene-1-carbonyl)-3-(4-methylphenyl)-1-(prop-2-yn-1-yl)quinazoline-2,4(1H,3H)-dione; Arabidopsis thaliana [Wang 2015b]
- 6-(2-hydroxy-6-oxocyclohex-1-ene-1-carbonyl)-3-(4-methylphenyl)-1-propylquinazoline-2,4(1H,3H)-dione; Arabidopsis thaliana [Wang 2015b]
- 6-(2-hydroxy-6-oxocyclohex-1-ene-1-carbonyl)-3-(4-methylphenyl)quinazoline-2,4(1H,3H)-dione (binding mode); Arabidopsis thaliana [Wang 2015b]
- 6-(5-hydroxy-1,3-dimethyl-1H-pyrazole-4-carbonyl)-2-methyl-3-m-tolylquinazolin-4(3H)-one; Homo sapiens [Xu 2014]
- 6-(5-hydroxy-1,3-dimethyl-1H-pyrazole-4-carbonyl)-2-methyl-3-o-tolylquinazolin-4(3H)-one; Homo sapiens [Xu 2014]
- 6-(5-hydroxy-1,3-dimethyl-1H-pyrazole-4-carbonyl)-2-methyl-3-p-tolylquinazolin-4(3H)-one; Homo sapiens [Xu 2014]
- 6-(5-hydroxy-1,3-dimethyl-1H-pyrazole-4-carbonyl)-3-(2-methoxyphenyl)-2-methylquinazolin-4(3H)-one; Homo sapiens [Xu 2014]
- 6-(5-hydroxy-1,3-dimethyl-1H-pyrazole-4-carbonyl)-3-(4-methoxyphenyl)-2-methylquinazolin-4(3H)-one; Homo sapiens [Xu 2014]
- 6-(5-hydroxy-1-methyl-1H-pyrazole-4-carbonyl)-2-methyl-3-(3-(trifluoromethoxy)phenyl) quinazolin-4(3H)-one; Homo sapiens [Xu 2014]
- 6-(5-hydroxy-1-methyl-1H-pyrazole-4-carbonyl)-2-methyl-3-(4-(trifluoromethoxy)phenyl) quinazolin-4(3H)-one; Homo sapiens [Xu 2014]
- 6-(5-hydroxy-1-methyl-1H-pyrazole-4-carbonyl)-2-methyl-3-m-tolylquinazolin-4(3H)-one; Homo sapiens [Xu 2014]
- 6-(5-hydroxy-1-methyl-1H-pyrazole-4-carbonyl)-2-methyl-3-o-tolylquinazolin-4(3H)-one; Homo sapiens [Xu 2014]
- 6-(5-hydroxy-1-methyl-1H-pyrazole-4-carbonyl)-2-methyl-3-p-tolylquinazolin-4(3H)-one; Homo sapiens [Xu 2014]
- 6-(5-hydroxy-1-methyl-1H-pyrazole-4-carbonyl)-2-methyl-3-phenylquinazolin-4(3H)-one; Homo sapiens [Xu 2014]
- 6-(5-hydroxy-1-methyl-1H-pyrazole-4-carbonyl)-3-(2-methoxyphenyl)-2-methylquinazolin-4(3H)-one; Homo sapiens [Xu 2014]
- 6-(5-hydroxy-1-methyl-1H-pyrazole-4-carbonyl)-3-(3-methoxyphenyl)-2-methylquinazolin-4(3H)-one; Homo sapiens [Xu 2014]
- 6-(5-hydroxy-1-methyl-1H-pyrazole-4-carbonyl)-3-(4-methoxyphenyl)-2-methylquinazolin-4(3H)-one; Homo sapiens [Xu 2014]
- 6-[2-(2-hydroxy-4,4-dimethyl-6-oxocyclohex-1-en-1-yl)-2-oxoethoxy]naphthalene-1-carbonitrile; Arabidopsis thaliana [Wang 2016]
- 6-[2-(2-hydroxy-6-oxocyclohex-1-en-1-yl)-2-oxoethoxy]naphthalene-1-carbonitrile; Arabidopsis thaliana [Wang 2016]
- 7-[2-(2-hydroxy-6-oxocyclohex-1-en-1-yl)-2-oxoethoxy]-2H-1-benzopyran-2-one; Arabidopsis thaliana [Wang 2016]
- 8-Hydroxyquinoline-5-sulfonic acid (560 nM, 50% inhibition); Pseudomonas sp. [Lindstedt 1977]
- [1-tert-butyl-3-(2,4-dichlorophenyl)-5-hydroxy-1H-pyrazol-4-yl][2-chloro-4-(methylsulfonyl)phenyl]methanone (50% inhibition at 12 nM); Arabidopsis thaliana [Yang 2004]
- Acetopyruvate (0.33 mM, 50% inhibition, competitive); Pseudomonas sp. [Lindstedt 1982a]
- Al3+ (10 mM, 7% inhibition); Picrophilus torridus [Frick 2014]
- Bathocuproine (3 mM, 50% inhibition); Pseudomonas sp. [Lindstedt 1977]
- bathophenanthroline; Gallus gallus, Pseudomonas sp., Homo sapiens [Fellmann 1987, Rundgren 1983, Lindstedt 1982a, Rundgren 1977a, Rundgren 1977b]
- bathophenanthroline (0.012 mM, 50% inhibition); Pseudomonas sp. [Lindstedt 1977]
- bathophenanthroline (0.018 mM, 50% inhibition; reactivation to 30% by dialysis and to 60% by addition to Fe2+); Homo sapiens [Lindblad 1977]
- benzobicyclon hydrolysate; Coptis japonica var. dissecta [Liang 2008]
- benzobicyclone; Arabidopsis thaliana [Wang 2015b]
- bicyclopyrone; Arabidopsis thaliana, Zea mays [Wang 2015b, Schindler 2019]
- Ca2+ (10 mM, 16% inhibition); Picrophilus torridus [Frick 2014]
- citrate; Pseudomonas sp. [Lindstedt 1977]
- Co2+ (10 mM, 32% inhibition); Picrophilus torridus [Frick 2014]
- Cu2+ (10 mM, complete inhibition); Picrophilus torridus [Frick 2014]
- Cupferron; Gallus gallus [Fellmann 1987]
- Cupferron (0.0011 mM, 50% inhibition); Homo sapiens [Lindblad 1977]
- Cupferron (0.0071 mM, 50% inhibition); Pseudomonas sp. [Lindstedt 1977]
- Cyclopropyl-5-(5-hydroxy-1-methyl-1H-pyrazole-4-carbonyl)-3-methyl-1H-benzo[d] imidazol-2(3H)-one; Homo sapiens [Xu 2015]
- DAS 645 (low inhibition); Rattus norvegicus [Silva 2015]
- DAS 645 (strong inhibition); Arabidopsis thaliana [Silva 2015]
- DAS 869; Arabidopsis thaliana [Silva 2015]
- DAS 869 (strong inhibition); Rattus norvegicus [Silva 2015]
- DEPC (1 mM, no residual activity); Sphingobium sp. [Liu 2020]
- diethyl dicarbonate (5 mM, 50% inhibition); Pseudomonas sp. [Lindstedt 1982a]
- diethyldithiocarbamate; Gallus gallus, Homo sapiens [Fellmann 1987, Rundgren 1977a, Rundgren 1977b]
- diethyldithiocarbamate (0.0021 mM, 50% inhibition); Pseudomonas sp. [Lindstedt 1977]
- diethyldithiocarbamate (0.0049 mM, 50% inhibition; restored by dialysis); Homo sapiens [Lindblad 1977]
- diketonitrile of isoxaflutole (half-site reactivity, nearly irreversible); Daucus carota [Garcia 2000]
- Dithizone; Gallus gallus [Fellmann 1987]
- Dithizone (0.14 mM, 50% inhibition); Homo sapiens [Lindblad 1977]
- DL-3,4-dihydroxyphenylalanine (0.32 mM, 50% inhibition, noncompetitive); Pseudomonas sp. [Lindstedt 1982a]
- DL-4-hydroxyphenyllactate (50% inhibition above 10 mM, competitive); Pseudomonas sp. [Lindstedt 1982a]
- DL-Epinephrine (0.17 mM, 50% inhibition, noncompetitive); Pseudomonas sp. [Lindstedt 1982a]
- DTT (10 mM, 61% inhibition); Picrophilus torridus [Frick 2014]
- EDTA; Pseudomonas sp. [Lindstedt 1977]
- EDTA (1 mM, no residual activity); Sphingobium sp. [Liu 2020]
- EDTA (10 mM, 76% inhibition); Picrophilus torridus [Frick 2014]
- enzyl-5-(5-hydroxy-1,3-dimethyl-1H-pyrazole-4-carbonyl)-3-methyl-1H-benzo[d] imidazol-2(3H)-one; Homo sapiens [Xu 2015]
- ethanol (5% v/v, 50% inhibition, complete loss of activity at 20% v/v); Pseudomonas sp. [Lindstedt 1982a]
- Fe2+ (1 mM, 30% inhibition); Homo sapiens [Lindblad 1977]
- Fe2+ (10 mM, 82% inhibition); Picrophilus torridus [Frick 2014]
- Fe2+-chelators; Homo sapiens [Lindstedt 1987a]
- grandiflorone; Arabidopsis thaliana [Dayan 2007]
- H2O2 (0.01 mM-1 mM, 5-15% inhibition); Pseudomonas sp. [Lindstedt 1982a]
- H2O2 (10 mM, 30% inhibition); Pseudomonas sp. [Lindstedt 1977]
- H2O2 (10 nM, 60% inhibition. 0.001 mM, complete inhibition); Homo sapiens [Lindblad 1977]
- homogentisate; Homo sapiens [Rundgren 1977b]
- homogentisate (product inhibition); Pseudomonas sp. [Rundgren 1983]
- isoxaflutole; Arabidopsis thaliana, Sphingobium sp., Zea mays [Moran 2014, Liu 2020, Schindler 2019]
- K+ (10 mM, 6% inhibition); Picrophilus torridus [Frick 2014]
- L-Phe (10 mM, 50% inhibition, competitive); Pseudomonas sp. [Lindstedt 1982a]
- leptospermone; Arabidopsis thaliana [Dayan 2007, Rocaboy-Faquet 2014, Moran 2014]
- manuka oil; Arabidopsis thaliana [Dayan 2007]
- mesotrione; Arabidopsis thaliana, Sphingobium sp., Amaranthus tuberculatus, Zea mays [Rocaboy-Faquet 2014, Moran 2014, Wang 2015a, Wang 2016, Wang 2015b, BRENDA reference 764949, Fu 2019, Liu 2020, Kohlhase 2018, Schindler 2019]
- mesotrione (binding constant of 602 microM); Arabidopsis thaliana [Purpero 2006]
- mesotrione (low inhibition); Rattus norvegicus [Silva 2015]
- mesotrione (low inhibition, the isozyme is resistant to this herbicide); Avena sativa [Kramer 2014]
- mesotrione (mesotrione is an extremely potent competitive inhibitor of this enzyme); Arabidopsis thaliana [Silva 2015]
- mesotrione (slow binding inhibitor, not inhibitory to homogentisate 1,2-dioxygenase); Arabidopsis thaliana [Lin 2019a]
- mesotrione molecular docking and molecular dynamics simulation estimate the interacting regions of HPPD with mesotrione using structure PDB ID 3ISQ; Homo sapiens [Garcia 2015]
- methyl 3-chloro-4-[(2-oxo-1,3-oxazolidin-3-yl)carbonyl]benzenesulfinate; Arabidopsis thaliana [Fu 2019]
- methyl 3-nitro-4-[(2-oxo-1,3-oxazolidin-3-yl)carbonyl]benzenesulfinate; Arabidopsis thaliana [Fu 2019]
- methyl 3-nitro-4-[(2-oxo-1,3-thiazolidin-3-yl)carbonyl]benzenesulfinate; Arabidopsis thaliana [Fu 2019]
- Mg2+ (10 mM, 18% inhibition); Picrophilus torridus [Frick 2014]
- Mn2+ (10 mM, 97% inhibition); Picrophilus torridus [Frick 2014]
- Na+ (10 mM, 14% inhibition); Picrophilus torridus [Frick 2014]
- Ni2+ (10 mM, 28% inhibition); Picrophilus torridus [Frick 2014]
- nitisinone (NBTC, in clinical use); Homo sapiens [Xu 2014]
- nitisinone (i.e. 2-[2-nitro-4-(trifluoromethyl) benzoyl]-1,3-cyclohexanedione, slow binding inhibitor, not inhibitory to homogentisate 1,2-dioxygenase); Arabidopsis thaliana [Lin 2019a]
- nitisinone (i.e. orfadin or NTBC, addition of NTBC halts the morphology transition and stems pathogenesis in this organism); Paracoccidioides brasiliensis [Moran 2014]
- nitisinone (i.e. orfadin or NTBC, an effective herbicide); Arabidopsis thaliana [Moran 2014]
- nitisinone (i.e. orfadin or NTBC, bidentate coordination of NTBC with the HPPD active site ferrous ion, enzyme-bound crystal structure, overview); Streptomyces avermitilis [Moran 2014]
- nitisonone; Homo sapiens [Ndikuryayo 2019]
- NTBC (tauromers); Arabidopsis thaliana [Silva 2015]
- NTBC (tauromers, strong inhibition of the two tautomers); Rattus norvegicus [Silva 2015]
- o-hydroxyphenylpyruvate (competitive inhibitor of 4-hydroxyphenylpyruvate); Rattus norvegicus [Fellman 1972]
- oxaloacetate (10 mM, 50% inhibition, noncompetitive); Pseudomonas sp. [Lindstedt 1982a]
- pentafluorophenylpyruvate (competitive); Sus scrofa [Forbes 1994]
- phenylglyoxalate (50% inhibition above 10 mM, competitive); Pseudomonas sp. [Lindstedt 1982a]
- phenylpyruvate (0.53 mM, 50% inhibition, competitive); Pseudomonas sp. [Lindstedt 1982a]
- phenylpyruvate (competitive); Homo sapiens [Lindblad 1977]
- phenylpyruvate (non-competitive inhibition with 4-hydroxyphenylpyruvate as substrate); Pseudomonas sp. [Rundgren 1983]
- pinocembrin (5,7-dihydroxyflavanone, isolation from Flourensia oolepis ethanol extract, inhibition mechanism. Pinocembrin is a reversible inhibitor of the enzyme and acts as a noncompetitive inhibitor, molecular modeling studies and binding mode, overview. Comparison to other HPPD enzyme-inhibitor complexes); Sus scrofa [Chiari 2015]
- pyrasulfotole; Arabidopsis thaliana [BRENDA reference 764949]
- pyridoxal 5'-phosphate (2 mM, 50% inhibition); Pseudomonas sp. [Lindstedt 1982a]
- pyruvate (50% inhibition above 10 mM, competitive); Pseudomonas sp. [Lindstedt 1982a]
- SDS (2% (w/v), complete inhibition); Picrophilus torridus [Frick 2014]
- sulcotrione; Arabidopsis thaliana, Zea mays [Rocaboy-Faquet 2014, Moran 2014, Wang 2015b, Schindler 2019]
- sulcotrione (for protein expressed in Escherichia coli DH5alpha (inhibition assayed without preincubation): 0 micoM sulcotrione = 100% activity, 0.5 microM sulcotrione = 58% activity left, 1.0 microM sulcotrione = 21.3% activity left, 1.5 microM sulcotrione = 2.8% activity left. Preincubation of the enzyme expressed in Escherichia coli SG13009 with sulcotrione for 15 min, significantly enhances the inhibition from 40% (1 microM sulcotrione/no preincubation) to 10% (1 microM sulcotrione/15 min preincubation).); Arabidopsis thaliana [Lederer 2005]
- sulcotrione (low inhibition); Rattus norvegicus [Silva 2015]
- sulcotrione (slow binding inhibitor, not inhibitory to homogentisate 1,2-dioxygenase); Arabidopsis thaliana [Lin 2019a]
- sulcotrione (strong inhibition); Arabidopsis thaliana [Silva 2015]
- tefuryltrione; Arabidopsis thaliana [Wang 2015b]
- tembotrione; Arabidopsis thaliana, Sphingobium sp., Zea mays [Rocaboy-Faquet 2014, Moran 2014, Wang 2015b, Liu 2020, Schindler 2019]
- tert-butyl-5-(5-hydroxy-1-methyl-1H-pyrazole-4-carbonyl)-3-methyl-1H-benzo[d] imidazol-2(3H)-one; Homo sapiens [Xu 2015]
- thiophenol oxalate; Sus scrofa [Forbes 1994]
- thiophenyl oxalate (competitive); Sus scrofa [Forbes 1994]
- Tiron (0.4 mM, 50% inhibition); Pseudomonas sp. [Lindstedt 1977]
- topramezone; Setaria faberi, Sphingobium sp., Arabidopsis thaliana, Zea mays [Grossmann 2007, Liu 2020, Schindler 2019]
- trans-4-hydroxycinnamate (50% inhibition above 10 mM, competitive); Pseudomonas sp. [Lindstedt 1982a]
- triketone-rich fraction; Arabidopsis thaliana [Dayan 2007]
- Urea (1 M, 3% inhibition. 3 M, 42% inhibition. 5 M, 56% inhibition); Picrophilus torridus [Frick 2014]
- usnic acid; Arabidopsis thaliana [Moran 2014]
- YCl3 (1 mM, 50% inhibition); Homo sapiens [Lindblad 1977]
- Zn2+ (10 mM, 65% inhibition); Picrophilus torridus [Frick 2014]

Ki:
- inhibition kinetics; Homo sapiens [Xu 2014]
- 0.00000096 mM for sulcotrione (pH 7, 25°C); Arabidopsis thaliana [Lin 2019a]
- 0.0000039 mM for 2-benzyl-5-(5-hydroxy-1-methyl-1H-pyrazole-4-carbonyl)-1H-isoindole-1,3(2H)-dione (pH not specified in the publication, 25°C); Arabidopsis thaliana [BRENDA reference 764949]
- 0.0000044 mM for pyrasulfotole (pH not specified in the publication, 25°C); Arabidopsis thaliana [BRENDA reference 764949]
- 0.0000045 mM for mesotrione (pH not specified in the publication, 25°C); Arabidopsis thaliana [BRENDA reference 764949]
- 0.0000046 mM for mesotrione (pH 7, 25°C); Arabidopsis thaliana [Lin 2019a]
- 0.000005 mM for 1-ethyl-6-(2-hydroxy-6-oxocyclohex-1-ene-1-carbonyl)-3-(4-methylphenyl)quinazoline-2,4(1H,3H)-dione (recombinant His-tagged enzyme, pH 7.0, 30°C); Arabidopsis thaliana [Wang 2015b]
- 0.0000064 mM for nitisinone (pH 7, 25°C); Arabidopsis thaliana [Lin 2019a]
- 0.000007 mM for 3-(2-hydroxy-6-oxocyclohex-1-ene-1-carbonyl)-8-methylquinoline-2-carbonitrile (recombinant His-tagged enzyme, pH 7.0, 30°C); Arabidopsis thaliana [Wang 2015a]
- 0.000007 mM for 3-hydroxy-2-(2,5,8-trimethylquinoline-3-carbonyl)cyclohex-2-en-1-one (recombinant His-tagged enzyme, pH 7.0, 30°C); Arabidopsis thaliana [Wang 2015a]
- 0.000007 mM for 3-hydroxy-6-methyl-2-(2,5,8-trimethylquinoline-3-carbonyl)cyclohex-2-en-1-one (recombinant His-tagged enzyme, pH 7.0, 30°C); Arabidopsis thaliana [Wang 2015a]
- 0.000008 mM for 3-(2-hydroxy-5-methyl-6-oxocyclohex-1-ene-1-carbonyl)-8-methylquinoline-2-carbonitrile (recombinant His-tagged enzyme, pH 7.0, 30°C); Arabidopsis thaliana [Wang 2015a]
- 0.000009 mM for 3-hydroxy-2-(2-methoxy-5-methylquinoline-3-carbonyl)cyclohex-2-en-1-one (recombinant His-tagged enzyme, pH 7.0, 30°C); Arabidopsis thaliana [Wang 2015a]
- 0.000009 mM for 3-hydroxy-2-[2-methoxy-6-(methylsulfanyl)quinoline-3-carbonyl]-6,6-dimethylcyclohex-2-en-1-one (recombinant His-tagged enzyme, pH 7.0, 30°C); Arabidopsis thaliana [Wang 2015a]
- 0.0000098 mM for 2-(2-chloro-4-methanesulfonylbenzoyl)-1,3-cyclohexanedione; Echinochloa crus-galli [Lin 2002]
- 0.00001 mM for 3-(3-chlorophenyl)-6-(5-hydroxy-1-methyl-1H-pyrazole-4-carbonyl)-2-methylquinazolin-4(3H)-one (recombinant His-tagged enzyme, pH 7.0, 30°C); Homo sapiens [Xu 2014]
- 0.000011 mM for 2-(6-chloro-2-methoxyquinoline-3-carbonyl)-3-hydroxycyclohex-2-en-1-one (recombinant His-tagged enzyme, pH 7.0, 30°C); Arabidopsis thaliana [Wang 2015a]
- 0.000011 mM for 2-(6-fluoro-2-methoxy-5-methylquinoline-3-carbonyl)-3-hydroxy-6,6-dimethylcyclohex-2-en-1-one (recombinant His-tagged enzyme, pH 7.0, 30°C); Arabidopsis thaliana [Wang 2015a]
- 0.000011 mM for 3-(2-bromo-4-methylphenyl)-6-(5-hydroxy-1-methyl-1H-pyrazole-4-carbonyl)-2-methylquinazolin-4(3H)-one (recombinant His-tagged enzyme, pH 7.0, 30°C); Homo sapiens [Xu 2014]
- 0.000013 mM for 6-(5-hydroxy-1-methyl-1H-pyrazole-4-carbonyl)-2-methyl-3-m-tolylquinazolin-4(3H)-one (recombinant His-tagged enzyme, pH 7.0, 30°C); Homo sapiens [Xu 2014]
- 0.000013 mM for mesotrione (pH 7.0, 30°C, recombinant His-tagged enzyme); Arabidopsis thaliana [Wang 2015a, Wang 2016, Wang 2015b]
- 0.000014 mM for 2-(6-chloro-2-methoxy-5-methylquinoline-3-carbonyl)-3-hydroxy-6,6-dimethylcyclohex-2-en-1-one (recombinant His-tagged enzyme, pH 7.0, 30°C); Arabidopsis thaliana [Wang 2015a]
- 0.000014 mM for 3-(3-bromophenyl)-6-(5-hydroxy-1-methyl-1H-pyrazole-4-carbonyl)-2-methylquinazolin-4(3H)-one (recombinant His-tagged enzyme, pH 7.0, 30°C); Homo sapiens [Xu 2014]
- 0.000015 mM for 3-(2-chlorophenyl)-1-ethyl-6-(2-hydroxy-6-oxocyclohex-1-ene-1-carbonyl)quinazoline-2,4(1H,3H)-dione (recombinant His-tagged enzyme, pH 7.0, 30°C); Arabidopsis thaliana [Wang 2015b]
- 0.000015 mM for 3-(2-fluorophenyl)-6-(5-hydroxy-1-methyl-1H-pyrazole-4-carbonyl)-2-methylquinazolin-4(3H)-one (recombinant His-tagged enzyme, pH 7.0, 30°C); Homo sapiens [Xu 2014]
- 0.000015 mM for 6-(2-hydroxy-6-oxocyclohex-1-ene-1-carbonyl)-3-(4-methylphenyl)-1-propylquinazoline-2,4(1H,3H)-dione (recombinant His-tagged enzyme, pH 7.0, 30°C); Arabidopsis thaliana [Wang 2015b]
- 0.000016 mM for 3-hydroxy-2-(2-methoxy-5,6-dimethylquinoline-3-carbonyl)-6,6-dimethylcyclohex-2-en-1-one (recombinant His-tagged enzyme, pH 7.0, 30°C); Arabidopsis thaliana [Wang 2015a]
- 0.000017 mM for 2-(5-ethyl-2-methoxyquinoline-3-carbonyl)-3-hydroxy-6,6-dimethylcyclohex-2-en-1-one (recombinant His-tagged enzyme, pH 7.0, 30°C); Arabidopsis thaliana [Wang 2015a]
- 0.000017 mM for 6-(2-hydroxy-6-oxocyclohex-1-ene-1-carbonyl)-3-(4-methylphenyl)-1-(2-methylpropyl)quinazoline-2,4(1H,3H)-dione (recombinant His-tagged enzyme, pH 7.0, 30°C); Arabidopsis thaliana [Wang 2015b]
- 0.000018 mM for 3-(4-bromophenyl)-6-(5-hydroxy-1-methyl-1H-pyrazole-4-carbonyl)-2-methylquinazolin-4(3H)-one (recombinant His-tagged enzyme, pH 7.0, 30°C); Homo sapiens [Xu 2014]
- 0.000019 mM for 1-butyl-6-(2-hydroxy-6-oxocyclohex-1-ene-1-carbonyl)-3-(4-methylphenyl)quinazoline-2,4(1H,3H)-dione (recombinant His-tagged enzyme, pH 7.0, 30°C); Arabidopsis thaliana [Wang 2015b]
- 0.000019 mM for 6-(5-hydroxy-1-methyl-1H-pyrazole-4-carbonyl)-2-methyl-3-phenylquinazolin-4(3H)-one (recombinant His-tagged enzyme, pH 7.0, 30°C); Homo sapiens [Xu 2014]
- 0.00002 mM for 3-(3-fluorophenyl)-6-(5-hydroxy-1-methyl-1H-pyrazole-4-carbonyl)-2-methylquinazolin-4(3H)-one (recombinant His-tagged enzyme, pH 7.0, 30°C); Homo sapiens [Xu 2014]
- 0.00002 mM for 3-hydroxy-2-[8-methyl-2-(trifluoromethyl)quinoline-3-carbonyl]cyclohex-2-en-1-one (recombinant His-tagged enzyme, pH 7.0, 30°C); Arabidopsis thaliana [Wang 2015a]
- 0.000021 mM for 2-(6-bromo-2-methoxy-5-methylquinoline-3-carbonyl)-3-hydroxy-6,6-dimethylcyclohex-2-en-1-one (recombinant His-tagged enzyme, pH 7.0, 30°C); Arabidopsis thaliana [Wang 2015a]
- 0.000021 mM for 3-(2-chlorophenyl)-6-(2-hydroxy-6-oxocyclohex-1-ene-1-carbonyl)-1-methylquinazoline-2,4(1H,3H)-dione (recombinant His-tagged enzyme, pH 7.0, 30°C); Arabidopsis thaliana [Wang 2015b]
- 0.000022 mM for 3-(2-chlorophenyl)-6-(5-hydroxy-1-methyl-1H-pyrazole-4-carbonyl)-2-methylquinazolin-4(3H)-one (recombinant His-tagged enzyme, pH 7.0, 30°C); Homo sapiens [Xu 2014]
- 0.000022 mM for 3-(4-chlorophenyl)-6-(5-hydroxy-1-methyl-1H-pyrazole-4-carbonyl)-2-methylquinazolin-4(3H)-one (recombinant His-tagged enzyme, pH 7.0, 30°C); Homo sapiens [Xu 2014]
- 0.000023 mM for 3-(2-chlorophenyl)-6-(2-hydroxy-4,4-dimethyl-6-oxocyclohex-1-ene-1-carbonyl)-1-methylquinazoline-2,4(1H,3H)-dione (recombinant His-tagged enzyme, pH 7.0, 30°C); Arabidopsis thaliana [Wang 2015b]
- 0.000023 mM for 3-(4-chlorophenyl)-6-(2-hydroxy-6-oxocyclohex-1-ene-1-carbonyl)-1-methylquinazoline-2,4(1H,3H)-dione (recombinant His-tagged enzyme, pH 7.0, 30°C); Arabidopsis thaliana [Wang 2015b]
- 0.000024 mM for 3-(2-bromophenyl)-6-(5-hydroxy-1-methyl-1H-pyrazole-4-carbonyl)-2-methylquinazolin-4(3H)-one (recombinant His-tagged enzyme, pH 7.0, 30°C); Homo sapiens [Xu 2014]
- 0.000024 mM for 3-hydroxy-2-(2-methoxy-6-methylquinoline-3-carbonyl)cyclohex-2-en-1-one (recombinant His-tagged enzyme, pH 7.0, 30°C); Arabidopsis thaliana [Wang 2015a]
- 0.000024 mM for 6-(2-hydroxy-4-methyl-6-oxocyclohex-1-ene-1-carbonyl)-1-methyl-3-(2-methylphenyl)quinazoline-2,4(1H,3H)-dione (recombinant His-tagged enzyme, pH 7.0, 30°C); Arabidopsis thaliana [Wang 2015b]
- 0.0000242 mM for 3-(2,6-dimethylphenyl)-1-methyl-6-(2-oxidanyl-6-oxidanylidene-cyclohexen-1-yl)carbonyl-quinazoline-2,4-dione (pH 7, 25°C); Arabidopsis thaliana [Lin 2019b]
- 0.000025 mM for 2-(2-ethoxy-5-methylquinoline-3-carbonyl)-3-hydroxycyclohex-2-en-1-one (recombinant His-tagged enzyme, pH 7.0, 30°C); Arabidopsis thaliana [Wang 2015a]
- 0.000025 mM for 3-(3,4-dichlorophenyl)-6-(5-hydroxy-1-methyl-1H-pyrazole-4-carbonyl)-2-methylquinazolin-4(3H)-one (recombinant His-tagged enzyme, pH 7.0, 30°C); Homo sapiens [Xu 2014]
- 0.000025 mM for 6-(5-hydroxy-1-methyl-1H-pyrazole-4-carbonyl)-2-methyl-3-p-tolylquinazolin-4(3H)-one (recombinant His-tagged enzyme, pH 7.0, 30°C); Homo sapiens [Xu 2014]
- 0.000027 mM for 3-(3-chlorophenyl)-6-(2-hydroxy-6-oxocyclohex-1-ene-1-carbonyl)-1-methylquinazoline-2,4(1H,3H)-dione (recombinant His-tagged enzyme, pH 7.0, 30°C); Arabidopsis thaliana [Wang 2015b]
- 0.000028 mM for 1-butyl-6-(2-hydroxy-4,4-dimethyl-6-oxocyclohex-1-ene-1-carbonyl)-3-(4-methylphenyl)quinazoline-2,4(1H,3H)-dione (recombinant His-tagged enzyme, pH 7.0, 30°C); Arabidopsis thaliana [Wang 2015b]

References:
[Lindstedt 1987a] Lindstedt, S.; Odelhoeg, B. 4-Hydroxyphenylpyruvate dioxygenase from human liver (1987), Methods Enzymol., 142, 139-142.
[Lindstedt 1987b] Lindstedt, S.; Odelhoeg, B. 4-Hydroxyphenylpyruvate dioxygenase from Pseudomonas (1987), Methods Enzymol., 142, 143-148.
[Fellmann 1987] Fellmann, J.H. 4-Hydroxyphenylpyruvate dioxygenase from avian liver (1987), Methods Enzymol., 142, 148-154.
[Rundgren 1983] Rundgren, M. Some kinetic properties of 4-hydroxyphenylpyruvate dioxygenase from Pseudomonas sp. strain P.J. 874 (1983), Eur. J. Biochem., 133, 657-663.
[Lindstedt 1982a] Lindstedt, S.; Rundgren, M. Blue color, metal content, and substrate binding in 4-hydroxyphenylpyruvate dioxygenase from Pseudomonas sp. strain P. J. 874 (1982), J. Biol. Chem., 257, 11922-11931.
[Lindstedt 1982b] Lindstedt, S.; Rundgren, M. Inhibition of 4-hydroxyphenylpyruvate dioxygenase from Pseudomonas sp. strain P.J. 874 the enol tautomer of the substrate (1982), Biochim. Biophys. Acta, 704, 66-74.
[Lin 2002] Lin, Y.L.; Huang, J.L.; Wu, C.S.; Liu, H.G.; Yang, D.Y. Design, synthesis, and evaluation of postulated transient intermediate and substrate analogues as inhibitors of 4-hydroxyphenylpyruvate dioxygenase (2002), Bioorg. Med. Chem. Lett., 12, 1709-1713.
[Lindblad 1977] Lindblad, B.; Lindstedt, G.; Lindstedt, S.; Rundgren, M. Purification and some properties of human 4-hydroxyphenylpyruvate dioxygenase (I) (1977), J. Biol. Chem., 252, 5073-5084.
[Rundgren 1977a] Rundgren, M. Multiple forms of human 4-hydroxyphenylpyruvate dioxygenase (II) (1977), J. Biol. Chem., 252, 5085-5093.
[Rundgren 1977b] Rundgren, M. Steady state kinetics of 4-hydroxyphenylpyruvate dioxygenase from human liver (III) (1977), J. Biol. Chem., 252, 5094-5099.
[Lindstedt 1977] Lindstedt, S.; Odelhoeg, B.; Rundgren, M. Purification and some properties of 4-hydroxyphenylpyruvate dioxygenase from Pseudomonas sp. P. J. 874 (1977), Biochemistry, 16, 3369-3377.
[Fellman 1972] Fellman, J.H.; Fujita, T.S.; Roth, E.S. Assay, properties and tissue distribution of p-hydroxyphenylpyruvate hydroxylase (1972), Biochim. Biophys. Acta, 284, 90-100.
[Forbes 1994] Forbes, B.J.R.; Hamilton, G.A. Mechanism and mechanism-based inactivation of 4-hydroxyphenylpyruvate dioxygenase (1994), Bioorg. Chem., 22, 343-361.
[Garcia 2000] Garcia, I.; Job, D.; Matringe, M. Inhibition of p-hydroxyphenylpyruvate dioxygenase by the diketonitrile of isoxaflutole: A case of half-site reactivity (2000), Biochemistry, 39, 7501-7507.
[Yang 2004] Yang, C.; Pflugrath, J.W.; Camper, D.L.; Foster, M.L.; Pernich, D.J.; Walsh, T.A. Structural basis for herbicidal inhibitor selectivity revealed by comparison of crystal structures of plant and mammalian 4-hydroxyphenylpyruvate dioxygenases (2004), Biochemistry, 43, 10414-10423.
[Purpero 2006] Purpero, V.M.; Moran, G.R. Catalytic, noncatalytic, and inhibitory phenomena: kinetic analysis of (4-hydroxyphenyl)pyruvate dioxygenase from Arabidopsis thaliana (2006), Biochemistry, 45, 6044-6055.
[Lederer 2005] Lederer, B.; Boeger, P. Recombinant p-hydroxyphenylpyruvate dioxygenase of high activity (2005), Z. Naturforsch. C, 60, 549-556.
[Grossmann 2007] Grossmann, K.; Ehrhardt, T. On the mechanism of action and selectivity of the corn herbicide topramezone: a new inhibitor of 4-hydroxyphenylpyruvate dioxygenase (2007), Pest Manag. Sci., 63, 429-439.
[Dayan 2007] Dayan, F.E.; Duke, S.O.; Sauldubois, A.; Singh, N.; McCurdy, C.; Cantrell, C. p-Hydroxyphenylpyruvate dioxygenase is a herbicidal target site for beta-triketones from Leptospermum scoparium (2007), Phytochemistry, 68, 2004-2014.
[Liang 2008] Liang, Y.; Minami, H.; Sato, F. Isolation of herbicide-resistant 4-hydroxyphenylpyruvate dioxygenase from cultured Coptis japonica cells (2008), Biosci. Biotechnol. Biochem., 72, 3059-3062.
[Dayan 2009] Dayan, F.E.; Singh, N.; McCurdy, C.R.; Godfrey, C.A.; Larsen, L.; Weavers, R.T.; Van Klink, J.W.; Perry, N.B. Beta-triketone inhibitors of plant p-hydroxyphenylpyruvate dioxygenase: modeling and comparative molecular field analysis of their interactions (2009), J. Agric. Food Chem., 57, 5194-5200.
[Frick 2014] Frick, E.; Spatzal, T.; Gerhardt, S.; Krämer, A.; Einsle, O.; Hüttel, W. Structural and functional characterization of 4-hydroxyphenylpyruvate dioxygenase from the thermoacidophilic archaeon Picrophilus torridus (2014), Extremophiles, 18, 641-651.
[Rocaboy-Faquet 2014] Rocaboy-Faquet, E.; Noguer, T.; Romdhane, S.; Bertrand, C.; Dayan, F.E.; Barthelmebs, L. Novel bacterial bioassay for a high-throughput screening of 4-hydroxyphenylpyruvate dioxygenase inhibitors (2014), Appl. Microbiol. Biotechnol., 98, 7243-7252 .
[Moran 2014] Moran, G. 4-Hydroxyphenylpyruvate dioxygenase and hydroxymandelate synthase exemplars of the alpha-keto acid dependent oxygenases (2014), Arch. Biochem. Biophys., 544, 58-68 .
[Xu 2014] Xu, Y.L.; Lin, H.Y.; Cao, R.J.; Ming, Z.Z.; Yang, W.C.; Yang, G.F. Pyrazolone-quinazolone hybrids a novel class of human 4-hydroxyphenylpyruvate dioxygenase inhibitors (2014), Bioorg. Med. Chem., 22, 5194-5211 .
[Xu 2015] Xu, Y.L.; Lin, H.Y.; Ruan, X.; Yang, S.G.; Hao, G.F.; Yang, W.C.; Yang, G.F. Synthesis and bioevaluation of pyrazole-benzimidazolone hybrids as novel human 4-hydroxyphenylpyruvate dioxygenase inhibitors (2015), Eur. J. Med. Chem., 92, 427-438 .
[Garcia 2015] Garcia, P.; Moreau, A.; Ierich, J.; Vig, A.; Higa, A.; Oliveira, G.; Abdalla, F.; Hausen, M.; Leite, F. A nanobiosensor based on 4-hydroxyphenylpyruvate dioxygenase enzyme for mesotrione detection (2015), IEEE Sens. J., 15, 2106-2113 .
[Kramer 2014] Kramer, C.M.; Launis, K.L.; Traber, M.G.; Ward, D.P. Vitamin E levels in soybean (Glycine max (L.) Merr.) expressing a p-hydroxyphenylpyruvate gene from oat (Avena sativa L.) (2014), J. Agric. Food Chem., 62, 3453-3457 .
[Wang 2015a] Wang, D.W.; Lin, H.Y.; Cao, R.J.; Chen, T.; Wu, F.X.; Hao, G.F.; Chen, Q.; Yang, W.C.; Yang, G.F. Synthesis and herbicidal activity of triketone-quinoline hybrids as novel 4-hydroxyphenylpyruvate dioxygenase inhibitors (2015), J. Agric. Food Chem., 63, 5587-5596 .
[Wang 2016] Wang, D.W.; Lin, H.Y.; He, B.; Wu, F.X.; Chen, T.; Chen, Q.; Yang, W.C.; Yang, G.F. An efficient one-pot synthesis of 2-(aryloxyacetyl)cyclohexane-1,3-diones as herbicidal 4-hydroxyphenylpyruvate dioxygenase inhibitors (2016), J. Agric. Food Chem., 64, 8986-8993 .
[Silva 2015] Silva, T.; Dos Santos Pires, M.; De Castro, A.; Da Cunha, E.; Caetano, M.; Ramalho, T. Molecular insight into the inhibition mechanism of plant and rat 4-hydroxyphenylpyruvate dioxygenase by molecular docking and DFT calculations (2015), Med. Chem. Res., 24, 3958-3971 .
[Wang 2015b] Wang, D.W.; Lin, H.Y.; Cao, R.J.; Ming, Z.Z.; Chen, T.; Hao, G.F.; Yang, W.C.; Yang, G.F. Design, synthesis and herbicidal activity of novel quinazoline-2,4-diones as 4-hydroxyphenylpyruvate dioxygenase inhibitors (2015), Pest Manag. Sci., 71, 1122-1132 .
[Chiari 2015] Chiari, M.E.; Tosoni, L.; Joray, M.B.; Diaz Napal, G.N.; Palacios, S.M.; Ruiz, G.M.; Vera, D.M.; Carpinella, M.C. The inhibitory activity of plants from central Argentina on p-hydroxyphenylpyruvate dioxygenase. Isolation and mechanism of inhibition of a flavanone from Flourensia oolepis (2015), Planta Med., 81, 1382-1391 .
[Ndikuryayo 2019] Ndikuryayo, F.; Kang, W.M.; Wu, F.X.; Yang, W.C.; Yang, G.F. Hydrophobicity-oriented drug design (HODD) of new human 4-hydroxyphenylpyruvate dioxygenase inhibitors (2019), Eur. J. Med. Chem., 166, 22-31 .
[Lin 2019a] Lin, H.Y.; Yang, J.F.; Wang, D.W.; Hao, G.F.; Dong, J.Q.; Wang, Y.X.; Yang, W.C.; Wu, J.W.; Zhan, C.G.; Yang, G.F. Molecular insights into the mechanism of 4-hydroxyphenylpyruvate dioxygenase inhibition enzyme kinetics, X-ray crystallography and computational simulations (2019), FEBS J., 286, 975-990 .
[BRENDA reference 764949] BRENDA reference 764949 
[Fu 2019] Fu, Y.; Zhang, D.; Zhang, S.Q.; Liu, Y.X.; Guo, Y.Y.; Wang, M.X.; Gao, S.; Zhao, L.X.; Ye, F. Discovery of N-aroyl diketone/triketone derivatives as novel 4-hydroxyphenylpyruvate dioxygenase inhibiting-based herbicides (2019), J. Agric. Food Chem., 67, 11839-11847 .
[Liu 2020] Liu, B.; Peng, Q.; Sheng, M.; Ni, H.; Xiao, X.; Tao, Q.; He, Q.; He, J. Isolation and characterization of a topramezone-resistant 4-hydroxyphenylpyruvate dioxygenase from Sphingobium sp. TPM-19 (2020), J. Agric. Food Chem., 68, 1022-1029 .
[Kohlhase 2018] Kohlhase, D.R.; Edwards, J.W.; Owen, M.D.K. Inheritance of 4-hydroxyphenylpyruvate dioxygenase inhibitor herbicide resistance in an Amaranthus tuberculatus population from Iowa, USA (2018), Plant Sci., 274, 360-368 .
[Schindler 2019] Schindler, C.E.M.; Hollenbach, E.; Mietzner, T.; Schleifer, K.J.; Zacharias, M. Free energy calculations elucidate substrate binding, gating mechanism, and tolerance-promoting mutations in herbicide target 4-hydroxyphenylpyruvate dioxygenase (2019), Protein Sci., 28, 1048-1058 .
[Lin 2019b] Lin, H.; Chen, X.; Chen, J.; Wang, D.; Wu, F.; Lin, S.; Zhan, C.; Wu, J.; Yang, W.; Yang, G. Crystal structure of 4-hydroxyphenylpyruvate dioxygenase in complex with substrate reveals a new starting point for herbicide discovery (2019), Research (Wash. D.C.), 2019, 2602414 .